CRAT (Carnitine O-acetyltransferase, P43155, 2), Homo sapiens

Lipid metabolism enzyme curated in SwissLipids (SLP:000001058). Curated reactions: 13.

- acetyl-CoA + (R)-carnitine => (R)-O-acetylcarnitine + CoA [RHEA:21137]
- propionyl-CoA + (R)-carnitine => O-propanoyl-(R)-carnitine + CoA [RHEA:44977]
- (R)-carnitine + butanoyl-CoA => O-butanoyl-(R)-carnitine + CoA [RHEA:44981]
- hexanoyl-CoA + (R)-carnitine => CoA + O-hexanoyl-(R)-carnitine [RHEA:44973]
- octanoyl-CoA + (R)-carnitine => CoA + (R)-octanoylcarnitine [RHEA:17178]
- (R)-carnitine + decanoyl-CoA => CoA + O-decanoyl-(R)-carnitine [RHEA:44829]
- (R)-carnitine + isobutanoyl-CoA => CoA + O-isobutanoyl-(R)-carnitine [RHEA:44989]
- 2-methylbutanoyl-CoA + (R)-carnitine => O-2-methylbutanoyl-(R)-carnitine + CoA [RHEA:44993]
- 5-methylhexanoyl-CoA + (R)-carnitine => O-3-methylbutanoyl-(R)-carnitine + CoA [RHEA:44985]
- (R)-carnitine + 4,8-dimethylnonanoyl-CoA => O-4,8-dimethylnonanoyl-(R)-carnitine + CoA [RHEA:44861]
- (R)-carnitine + 2,6-dimethylheptanoyl-CoA => CoA + O-2,6-dimethylheptanoyl-(R)-carnitine [RHEA:45005]
- 3-hydroxybutanoyl-CoA(4-) + (R)-carnitine => CoA + O-3-hydroxybutanoyl-(R)-carnitine [RHEA:45001]
- (R)-carnitine + acetoacetyl-CoA => CoA + O-3-oxobutanoyl-(R)-carnitine [RHEA:44997]